Protein: mph1
Organism: Schizosaccharomyces pombe
Source: Gene Ontology annotations (PomBase)
Regulator gene: SPBC106.01, dual-specificity protein kinase Mph1

Targets (4):
- mad2 (SPBC20F10.06), mitotic spindle checkpoint protein Mad2: target of protein serine/threonine kinase activity, direct assay, during or as part of mitotic metaphase, mitotic spindle assembly checkpoint signaling, PMID 22281223
- mph1 (SPBC106.01), dual-specificity protein kinase Mph1: target of protein serine/threonine kinase activity, direct assay, PMID 22281223
- spc7 (SPCC1020.02), outer kinetochore KNL network protein, KNL-1 family member, blinkin, Spc7: target of protein serine/threonine kinase activity, direct assay, during or as part of mitotic metaphase, mitotic spindle assembly checkpoint signaling, PMID 22521786; target of protein serine/threonine kinase activity, direct assay, during or as part of mitotic metaphase, mitotic spindle assembly checkpoint signaling, PMID 22660415; target of protein serine/threonine kinase activity, experiment, during or as part of meiotic anaphase I, meiotic centromeric cohesion protection in anaphase I, PMID 28497540
- mad3 (SPCC1795.01c), mitotic spindle checkpoint protein Mad3: target of protein serine/threonine kinase activity, experiment, during or as part of mitotic metaphase, mitotic spindle assembly checkpoint signaling, PMID 26882497
